# probable transporter (PA0443)

Organism: Pseudomonas aeruginosa PAO1
Location: Cytoplasmic Membrane
General function: nucleobase transport
Specific function: nucleobase transmembrane transporter activity